Curated chemical-gene interactions, Comparative Toxicogenomics Database
Organism: Rattus norvegicus

The compound affects the activity of protein:
- Oprd1, Oprk1, Oprm1 (PMID 17909753)

Compound: Butorphanol (MeSH D002077)
